Pathway figure: Schematic presentation of the mechanism for apoptosis in H
Paper: Arginine and Polyamines in Helicobacter pylori-Induced Immune Dysregulation and Gastric Carcinogenesis. Rupesh Chaturvedi, et al. Amino Acids. ;42(2-3):627-640. PMC3258477, Fig. 5
Text mining of the figure suggests these Homo sapiens genes: ARG2, DUOXA1, ARHGEF12

Caption: Schematic presentation of the mechanism for apoptosis in H. pylori stimulated macrophages. H. pylori induced synthesis of polyamines by the Arg2-ODC pathway is followed by release of H2O2 by SMO that causes apoptosis
